Causal activity model. Organism: Saccharomyces cerevisiae S288C.

1. mRNA 3'-UTR binding, enabled by MRN1 [PMID 36862555]
   part of: 3'-UTR-mediated mRNA destabilization (part of cellular response to cell wall damage) [PMID 36862555]

2. mRNA 3'-UTR binding, enabled by NAB6 [PMID 36862555]
   part of: 3'-UTR-mediated mRNA stabilization (part of cellular response to cell wall damage) [PMID 36862555]

Gene products: MRN1, NAB6

Model: MRN1 and NAB6 bind the 3'-UTR of cell wall mRNAs and antagonistically impact mRNA stability during stress